Relations of Homo sapiens LUNAR1 in Comparative Toxicogenomics Database, through Pathway Commons

LUNAR1 is affected by benzo[a]pyrene [PMID 30157460]; benzo[e]pyrene [PMID 30157460]; methapyrilene [PMID 30157460].